UTP--glucose-1-phosphate uridylyltransferase (UGP2, UniProt Q16851)

Organism: Homo sapiens
EC: 2.7.7.9
Copies in the complex: 8

Reactions catalysed
Glucose 1-phosphate + Uridine triphosphate => Uridine diphosphate glucose + Pyrophosphate
Uridine diphosphate glucose + Pyrophosphate => Glucose 1-phosphate + Uridine triphosphate
β-D-glucose 1-phosphate + Uridine triphosphate + Hydrogen Ion => Uridine diphosphate glucose + Pyrophosphate
α-D-glucose-1-phosphate + Uridine triphosphate + Hydrogen Ion => Pyrophosphate + Uridine diphosphate glucose

Function
Plays a central role as a glucosyl donor in cellular metabolic pathways.